One subsystem of iJN746, a genome-scale metabolic model of Pseudomonas putida KT2440: 22 reactions and 26 genes.

1. Dehydrogluconokinase, EC 2.7.1.13
   2-Dehydro-D-gluconate + ATP + 2 H+ -> 6-Phospho-2-dehydro-D-gluconate + ADP  (cytosol)
   Genes: kguK

2. Phosphogluconate 2 dehydrogenase, EC 1.1.1.43
   6-Phospho-2-dehydro-D-gluconate + NADPH <-> 6-Phospho-D-gluconate + 2 H+ + NADP+  (cytosol)
   Genes: kguD

3. 6-phosphogluconate dehydratase, EC 4.2.1.12
   6-Phospho-D-gluconate -> 2-Dehydro-3-deoxy-D-gluconate 6-phosphate + H2O  (cytosol)
   Genes: edd

4. 2-dehydro-3-deoxy-phosphogluconate aldolase, EC 4.1.2.14, 4.1.2.55
   2-Dehydro-3-deoxy-D-gluconate 6-phosphate -> Glyceraldehyde 3-phosphate + Pyruvate  (cytosol)
   Genes: eda

5. Fructose-bisphosphate aldolase, EC 4.1.2.13
   D-Fructose 1,6-bisphosphate <-> Dihydroxyacetone phosphate + Glyceraldehyde 3-phosphate  (cytosol)
   Genes: fda

6. Pyruvate dehydrogenase, EC 1.8.1.4, 1.2.1.51, 1.2.4.1, 2.3.1.12
   CoA + NAD+ + Pyruvate -> Acetyl-CoA + CO2 + NADH  (cytosol)
   Genes: (aceE and aceF and lpdG) or (aceE and aceF and lpd3)

7. Phosphoenolpyruvate synthase, EC 2.7.9.2
   ATP + H2O + Pyruvate -> AMP + 2 H+ + Phosphoenolpyruvate + Phosphate  (cytosol)
   Genes: ppsA

8. Phosphoenolpyruvate carboxylase, EC 4.1.1.31
   CO2 + H2O + Phosphoenolpyruvate -> H+ + Oxaloacetate + Phosphate  (cytosol)
   Genes: ppc

9. Oxaloacetate decarboxylase, EC 4.1.1.3, 1.1.1.38, 1.1.1.40
   H+ + Oxaloacetate -> CO2 + Pyruvate  (cytosol)
   Genes: oadA

10. Beta-D-Glucose-6-phosphate NADP+ 1-oxoreductase, EC 1.1.1.363, 1.1.1.49
   Beta D glucose 6 phosphate + NADP+ -> 6-phospho-D-glucono-1,5-lactone + H+ + NADPH  (cytosol)
   Genes: zwf-1

11. 6-phosphogluconolactonase, EC 3.1.1.31
   6-phospho-D-glucono-1,5-lactone + H2O -> 6-Phospho-D-gluconate + H+  (cytosol)
   Genes: pgl

12. UTP-glucose-1-phosphate uridylyltransferase (irreversible), EC 2.7.7.9, 2.7.7.64
   D-Glucose 1-phosphate + H+ + UTP <-> Diphosphate + UDPglucose  (cytosol)
   Genes: galU

13. Glucose transport via diffusion (extracellular to periplasm)
   D-Glucose [extracellular space] <-> D-Glucose [periplasm]
   Genes: oprB-1 or oprB-2

14. Glucose dehydrogenase (ubiquinone-8 as acceptor) (periplasm)
   D-Glucose [periplasm] + H2O [periplasm] + Ubiquinone-8 [cytosol] -> D-Gluconate [periplasm] + H+ [periplasm] + Ubiquinol-8 [cytosol]
   Genes: gcd

15. GADktpp, EC 1.1.99.3
   FAD [cytosol] + D-Gluconate [periplasm] <-> 2-Dehydro-D-gluconate [periplasm] + FADH2 [cytosol]
   Genes: PP_3383 and PP_3382

16. Gluconokinase, EC 2.7.1.12
   ATP + D-Gluconate -> 6-Phospho-D-gluconate + ADP + H+  (cytosol)
   Genes: gnuK

17. Hexokinase (D-glucose:ATP), EC 2.7.1.1, 2.7.1.2
   ATP + D-Glucose -> ADP + D-Glucose 6-phosphate + H+  (cytosol)
   Genes: glk

18. Glucose 6-phosphate dehydrogenase, EC 1.1.1.363, 1.1.1.49
   D-Glucose 6-phosphate + NADP+ -> 6-phospho-D-glucono-1,5-lactone + H+ + NADPH  (cytosol)
   Genes: zwf-1

19. Glucose-6-phosphate isomerase, EC 5.3.1.9
   D-Glucose 6-phosphate <-> D-Fructose 6-phosphate  (cytosol)
   Genes: pgi

20. Phosphoglucomutase, EC 5.4.2.2, 5.4.2.8, 5.4.2.5
   D-Glucose 1-phosphate <-> D-Glucose 6-phosphate  (cytosol)
   Genes: xanA

21. Malic enzyme (NAD), EC 1.1.1.38, 1.1.1.39
   L-Malate + NAD+ -> CO2 + NADH + Pyruvate  (cytosol)
   Genes: maeB

22. Fructose-bisphosphatase, EC 3.1.3.11
   D-Fructose 1,6-bisphosphate + H2O -> D-Fructose 6-phosphate + Phosphate  (cytosol)
   Genes: fbp

Genes: kguK, eda, edd, zwf-1, PP_3383, PP_3382, galU, gcd, oprB-1, oprB-2, gnuK, glk, maeB, oadA, fda, fbp, pgi, pgl, kguD, aceE, aceF, lpdG, lpd3, xanA, ppc, ppsA

Subsystem: Glycolysis